Curated chemical-gene interactions, Comparative Toxicogenomics Database
Organism: Rattus norvegicus

The compound results in decreased secretion of protein:
- Prl (PMID 7670571)

Interactions in context:
- Haloperidol inhibits the reaction [the compound results in decreased secretion of PRL protein] (PMID 7670571)
- Sulpiride inhibits the reaction [the compound results in decreased secretion of PRL protein] (PMID 7670571)

Compound: Cabergoline (MeSH D000077465)
